Organism: Camptotheca acuminata (Happy tree)

Member: Isopentenyl-diphosphate Delta-isomerase I, gene IPI1, UniProt O48964, EC 5.3.3.2
  isopentenyl diphosphate = dimethylallyl diphosphate [RHEA:23284]
  Cofactors: Mg(2+)
Member: Isopentenyl-diphosphate Delta-isomerase II, gene IPI2, UniProt O48965, EC 5.3.3.2
  isopentenyl diphosphate = dimethylallyl diphosphate [RHEA:23284]
  Cofactors: Mg(2+)
  Function: Catalyzes the 1,3-allylic rearrangement of the homoallylic substrate isopentenyl (IPP) to its highly electrophilic allylic isomer, dimethylallyl diphosphate (DMAPP).

Pathway: chlorophyll biosynthesis (porphyrin-containing compound metabolism) in Camptotheca acuminata (Happy tree).
